A human disease entry

Genes:
  (SLOS) DHCR7 (7-dehydrocholesterol reductase)

Pathways:
  Steroid biosynthesis (hsa00100)

Networks:
  Cholesterol biosynthesis (nt06034)

The disease described above: Smith-Lemli-Opitz syndrome
KEGG disease H00161
Category: Inherited metabolic disorder

Smith-Lemli-Opitz syndrome is an autosomal recessive disorder caused by deficiency of 7-dehydrocholesterol reductase in cholesterol biosynthesis.

Classification:
  Human diseases in ICD-11 classification > 05 Endocrine, nutritional or metabolic diseases > Metabolic disorders > Inborn errors of metabolism > 5C52  Inborn errors of lipid metabolism
  Pathway-based classification of diseases > Lipid/glycolipid metabolism > nt06034  Cholesterol biosynthesis

Cross-references:
  ICD-11: 5C52.10
  MeSH: D019082
  OMIM: 270400

References:
  Porter FD. Smith-Lemli-Opitz syndrome: pathogenesis, diagnosis and management. Eur J Hum Genet 16:535-41 (2008) doi:10.1038/ejhg.2008.10
  Yu H and Patel SB. Recent insights into the Smith-Lemli-Opitz syndrome. Clin Genet 68:383-91 (2005) doi:10.1111/j.1399-0004.2005.00515.x
  Correa-Cerro LS and Porter FD. 3beta-hydroxysterol Delta7-reductase and the Smith-Lemli-Opitz syndrome. Mol Genet Metab 84:112-26 (2005) doi:10.1016/j.ymgme.2004.09.017
  Wassif CA et al. Mutations in the human sterol delta7-reductase gene at 11q12-13 cause Smith-Lemli-Opitz syndrome. Am J Hum Genet 63:55-62 (1998) PMID:9634533 [SLOS]
